Creg1 (MGI:MGI:1344382)
Organism: Mus musculus
Type: Gene Ontology causal activity model

Annotated activities:
- Creg1 has insulin-like growth factor receptor binding; input Igf2r [sequence orthology: PMID 33966596]
- Creg1 acts causally upstream of or within lysosome organization [mutant phenotype: PMID 33966596]
- Creg1 acts causally upstream of or within lysosomal lumen acidification [RNAi: PMID 33966596]
- Creg1 acts causally upstream of or within autophagy [mutant phenotype: PMID 33966596]
- Creg1 acts causally upstream of or within endocytosis [mutant phenotype: PMID 33966596]
- Creg1 acts causally upstream of or within regulation of DNA-templated transcription [direct assay: PMID 9710587]
- Creg1 has transcription factor binding [direct assay: PMID 9710587]
Other statements:
- Creg1 (located in endosome) [direct assay: PMID 33966596]
- Creg1 (located in lysosome) [direct assay: PMID 33966596]
- Creg1 (part of transcription regulator complex) [direct assay: PMID 9710587]